# The Amino Acid-Polyamine-Organocation (APC) Family (TC 2.A.3) (part 2 of 3)

Transporter Classification Database family. Class 2: Electrochemical Potential-driven Transporters; subclass 2.A: Porters (uniporters, symporters, antiporters). Superfamily: APC Superfamily. 166 transport systems.

2.A.3.6.4  Inner membrane transport protein YbaT
  Example: YbaT of Escherichia coli [Bacteria]
  Protein: ybaT (P77400) - Inner membrane transport protein YbaT - Escherichia coli (strain K12) - 12 TMS - Cell inner membrane / Multi-pass membrane protein
  PMIDs: 9278503, 16738553, 15919996

2.A.3.6.5  Uncharacterized protein MG226
  Example: MG226 of Mycoplasma genitalium [Bacteria]
  Protein: MG226 (P47468) - Uncharacterized protein MG226 - Mycoplasmoides genitalium (strain ATCC 33530 / DSM 19775 / NCTC 10195 / G37) (Mycoplasma genitalium) - 11 TMS - Cell membrane / Multi-pass membrane protein
  PMIDs: 7569993, 8253680

Subfamily 2.A.3.7: The Glutamate:GABA Antiporter (GGA) Family

2.A.3.7.1  Glutamate:γ-aminobutyrate antiporter of 477 aas and 12 TMSs, GadC. Expression of gadCB in L. lactis in the presence of chloride is increased when the culture pH decreases to low levels, while glutamate stimulated gadCB expression (Sanders et al. 1998). These genes encode a glutamate-dependent acid resistance mechanism that is optimally active when needed for acid neutralization.
  Example: GadC of Lactococcus lactis [Bacteria]
  Substrates: glutamate(2-), gamma-aminobutyric acid
  Protein: gadC (O30417) - Glutamate/gamma-aminobutyrate antiporter - Lactococcus lactis subsp. cremoris (strain MG1363) - 12 TMS - Cell membrane / Multi-pass membrane protein
  PMIDs: 9484886, 17307855, 9604892
  Pfam: PF00324

2.A.3.7.2  The GadC homologue
  Example: YcaM of E.coli (P75835) [Bacteria]
  Substrates: glutamate(2-), gamma-aminobutyric acid
  Protein: ycaM (P75835) - Inner membrane transporter YcaM - Escherichia coli (strain K12) - 12 TMS - Cell inner membrane / Multi-pass membrane protein
  PMIDs: 8905232, 9278503, 16738553, 15919996
  Pfam: PF00324

2.A.3.7.3  Glutamate:GABA antiporter, GadC (YcaM). GadC, transports GABA/Glu only under acidic conditions, with no detectable activity at pH values higher than 6.5 (Ma et al., 2012). Ma et al. (2012) determined the crystal structure of GadC at 3.1 Å resolution under basic conditions. GadC, comprising 12 TMSs, exists in a closed state, with its carboxy-terminal domain serving as a plug to block an otherwise inward-open conformation. Structural and biochemical analyses revealed the essential transport residues, identified the transport path and suggested a transport mechanism involving the rigid-body rotation of a helical bundle for GadC and other amino acid antiporters. Both this glutamate- and the arginine (AdiC; TC#2.A.3.2.5)-dependent acid resistance systems increase the internal pH and reverse the transmembrane potential (Richard and Foster 2004).
  Example: GadC of E. coli (C8U8G2) [Bacteria]
  Substrates: glutamate(2-)
  Protein: C8U8G2 - Predicted glutamate:gamma-aminobutyric acid antiporter GadC - Escherichia coli O103:H2 (strain 12009 / EHEC) - 12 TMS
  Structures: 4dji
  PMIDs: 19815525

2.A.3.7.4  Inner membrane transporter, YgjI or GadC. Catalyzes L-glutamate:γ-amino butyrate (GABA) antiport (De Biase and Pennacchietti 2012).
  Example: YgjI of E. coli [Bacteria]
  Protein: ygjI (P42590) - Inner membrane transporter YgjI - Escherichia coli (strain K12) - 12 TMS - Cell inner membrane / Multi-pass membrane protein
  PMIDs: 9278503, 16397293, 16738553, 15919996

2.A.3.7.5  Inner membrane transporter, YjeM of 500 aas and 12 TMSs. Probably an amino acid transporter, possibly an amino acid:organic amine antiporter.
  Example: YjeM of E. coli [Bacteria]
  Protein: yjeM (P39282) - Inner membrane transporter YjeM - Escherichia coli (strain K12) - 12 TMS - Cell inner membrane / Multi-pass membrane protein
  PMIDs: 7610040, 9278503, 16738553, 15919996

2.A.3.7.6  Aspartate/Glutamate transporter of 488 aas and 12 TMSs, AcaP (Trip et al. 2013).
  Example: AcaP of Lactococcus lactis [Firmicutes]
  Substrates: glutamate(2-), aspartate(2-)
  Protein: F2HJG8 - YlcA protein - Lactococcus lactis subsp. lactis (strain CV56) - 12 TMS

2.A.3.7.7  Putriscine/agmatine transporter of 466 aas and 12 TMSs, AguD or YrfD (Trip et al. 2013).
  Example: AguD of Lactococcus lactis [Firmicutes]
  Substrates: agmatine, putrescine
  Protein: F2HL33 - YrfD protein - Lactococcus lactis subsp. lactis (strain CV56) - 12 TMS

Subfamily 2.A.3.8: The L-type Amino Acid Transporter (LAT) Family (Many LAT family members function as heterooligomers with rBAT and/or 4F2hc (TC #8.A.9))

2.A.3.8.1  L-type neutral amino acid transporter, LAT1 (Na+-independent) (prefers amino acids with branched or aromatic side chains: Phe, Ile, Leu, Val, Trp, His; catalyzes obligatory exchange with μM affinities on the outside and mM affinities on the inside [1000x difference]). Both LAT1 and LAT2 (2.A.3.8.6) catalyze uptake of S-nitroso-L-cysteine. These and other LAT family members are specifically inhibited by 2-aminobicyclo[2.2.1]heptane-2-carboxylic acid (Li and Whorton, 2005). Mediates tryptophan:kynurenine exchange (Kaper et al., 2007). Also transports thyroid hormones and their derivatives (Kinne et al., 2011; Krause and Hinz 2017; Krause and Hinz 2019). The chicken orthologue transports thyrold hormones, especially T2, with low affinity (Nele Bourgeois et al. 2016). Lat1 transports 26 biologically active ultrashort peptides (USPs) into cells as is also true of LAT2 and PEPT1 (Khavinson et al. 2023). The sizes and structures of ligand-binding sites of the amino acid transporters LAT1, LAT2, and of the peptide transporter PEPT1 are sufficient for the transport of the 26 biologically active di-, tri-, and tetra-peptides. Comparative analyses of the binding of all possible di- and tri-peptides (8400 compounds) at the binding sites of the LAT and PEPT family transporters was considered (Khavinson et al. 2023). The 26 biologically active USPs systematically showed higher binding scores to LAT1, LAT2, and PEPT1, as compared with di- and tri-peptides. Most of the 26 studied USPs were found to bind to the LAT1, LAT2, and PEPT1 transporters more efficiently than the previously known substrates or inhibitors of these transporters. Peptides ED, DS, DR, EDR, EDG, AEDR, AEDL, KEDP, and KEDG, and peptoids DS7 and KE17 with negatively charged Asp- or Glu- amino acid residues at the N-terminus and neutral or positively charged residues at the C-terminus of the peptide were found to be the most effective ligands of the transporters under investigation. It can be assumed that the antitumor effect of the KE, EW, EDG, and AEDG peptides could be associated with their ability to inhibit the LAT1, LAT2, and PEPT1 amino acid transporters (Khavinson et al. 2023). LAT1 enables T cell activation under inflammatory conditions in mice (Ogbechi et al. 2023).
  Example: LAT1 of Rattus norvegicus (Q63016) [Animals]
  Substrates: alpha-amino acid, thyroid hormone
  Protein: Slc7a5 (Q63016) - Large neutral amino acids transporter small subunit 1 - Rattus norvegicus (Rat) - 12 TMS - Cytoplasm / Multi-pass membrane protein
  PMIDs: 9726963, 7532544, 11095508, 15120633, 16027961, 15980244
  Pfam: PF00324

2.A.3.8.2  L-type neutral amino acid transporter, ASUR4 (Na+-independent) of 507 aas and 12 TMSs. Pregabalin (PGB), a drug for the treatment of epilepsy, neuropathic pain, fibromyalgia, and generalized anxiety disorder, may be transported by L-type transporters (Su et al. 2005).
  Example: ASUR4 of Xenopus laevis (O13020) [Animals]
  Substrates: alpha-amino acid
  Protein: O13020 - ASUR4 - Xenopus laevis (African clawed frog) - 12 TMS - Cytoplasm / Multi-pass membrane protein
  PMIDs: 9178633, 9751058
  Pfam: PF00324

2.A.3.8.3  The schistosome neutral and cationic amino acid transporter, SPRM1lc (Na+-independent), (takes up phe, arg, lys, ala, gln, his, trp and leu; functions with SPRM1hc (TC# 8.A.9.3.1) (Krautz-Peterson et al., 2007)
  Example: SPRM1lc of Schistosoma mansoni (Q26594) [Animals]
  Substrates: lysine, alanine, arginine, glutamine, histidine, leucine, phenylalanine, tryptophan
  Protein: Q26594 - SPRM1 aka PRM1 - Schistosoma mansoni (Blood fluke) - 12 TMS - Cytoplasm / Multi-pass membrane protein
  Pfam: PF00324

2.A.3.8.4  L-methionine transporter, MUP1. Also transports selenomethionine (SeMet) (Kitajima et al. 2010).
  Example: MUP1 of Saccharomyces cerevisiae (P50276) [Yeast]
  Substrates: L-methionine, L-selenomethionine
  Protein: MUP1 (P50276) - High-affinity methionine permease - Saccharomyces cerevisiae (strain ATCC 204508 / S288c) (Baker's yeast) - 11 TMS - Membrane / Multi-pass membrane protein
  PMIDs: 8893857, 16273108, 9169869, 16847258, 17563356, 18407956
  Pfam: PF00324

2.A.3.8.5  Cystine/glutamate antiporter, xCT (requires the 4F2hc protein (TC #8.A.9.2.1)). Functions in the generation of glutathione and plays a role in the oxidative stress response (Wang et al. 2015). xCT is involved in the export of intracellular glutamate in exchange for extracellular cystine. Glutamate is the main neurotransmitter in the retina and plays a key metabolic role as a major anaplerotic substrate in the tricarboxylic acid cycle to generate adenosine triphosphate (ATP) (Knight et al. 2023). Glutamate is also involved in the outer plexiform glutamate-glutamine cycle, which links photoreceptors and supporting Müller cells and assists in maintaining photoreceptor neurotransmitter supply. Knight et al. 2023 investigated the role of xCT, the light chain subunit responsible for antiporter function, in glutamate pathways in the mouse retina using an xCT knockout mouse. As xCT is a glutamate exporter, loss of xCT function could influence the presynaptic metabolism of photoreceptors and postsynaptic levels of glutamate, and this proved to be true. Loss of xCT function resulted in glutamate metabolic disruption through the accumulation of glutamate in photoreceptors and a reduced uptake of glutamate by Müller cells, which in turn decreases glutamine production. These findings support the idea that xCT plays a role in the presynaptic metabolism of photoreceptors and postsynaptic levels of glutamate and derived neurotransmitters in the retina. (Knight et al. 2023). Loss of xCT function results in glutamate metabolic disruption through the accumulation of glutamate in photoreceptors and a reduced uptake of glutamate by Müller cells, which in turn decreases glutamine production.
  Example: xCT of Mus musculus (Q9WTR6) [Animals]
  Substrates: glutamate(2-), cystine
  Proteins: Slc7a11 (Q9WTR6) - Cystine/glutamate transporter - Mus musculus (Mouse) - 12 TMS - Membrane / Multi-pass membrane protein; Slc3a2 (P10852) - Amino acid transporter heavy chain SLC3A2 - Mus musculus (Mouse) - 1 TMS
  PMIDs: 10206947, 12235164, 19144319
  Pfam: PF00324

2.A.3.8.6  L-type neutral amino acid transporter, LAT2 (Na+-independent with broad specificity for all L-isomers of neutral amino acids; preferred substrate: Phe, His, Trp, Ile, Val, Leu, Gln, Cys, Ser; catalyzes obligatory exchange with μM affinities on the outside and mM affinities on the inside [1000x difference]). Both LAT2 and LAT1 (2.A.3.8.1) catalyze uptake of S-nitro-L-cysteine (Li and Whorton, 2005). Also transports thyroid hormones (Kinne et al., 2011). Lat1 transports 26 biologically active ultrashort peptides (USPs) into cells as is also true of LAT2 and PEPT1 (Khavinson et al. 2023). The sizes and structures of ligand-binding sites of the amino acid transporters LAT1, LAT2, and of the peptide transporter PEPT1 are sufficient for the transport of the 26 biologically active di-, tri-, and tetra-peptides. Comparative analyses of the binding of all possible di- and tri-peptides (8400 compounds) at the binding sites of the LAT and PEPT family transporters was considered (Khavinson et al. 2023). The 26 biologically active USPs systematically showed higher binding scores to LAT1, LAT2, and PEPT1, as compared with di- and tri-peptides. Most of the 26 studied USPs were found to bind to the LAT1, LAT2, and PEPT1 transporters more efficiently than the previously known substrates or inhibitors of these transporters. Peptides ED, DS, DR, EDR, EDG, AEDR, AEDL, KEDP, and KEDG, and peptoids DS7 and KE17 with negatively charged Asp- or Glu- amino acid residues at the N-terminus and neutral or positively charged residues at the C-terminus of the peptide were found to be the most effective ligands of the transporters under investigation. It can be assumed that the antitumor effect of the KE, EW, EDG, and AEDG peptides could be associated with their ability to inhibit the LAT1, LAT2, and PEPT1 amino acid transporters (Khavinson et al. 2023).
  Example: LAT2 of Rattus norvegicus (Q9WVR6) [Animals]
  Substrates: cystine, L-isoleucine, glutamine, serine, histidine, leucine, valine, phenylalanine, tryptophan, thyroid hormone
  Protein: Slc7a8 (Q9WVR6) - Large neutral amino acids transporter small subunit 2 - Rattus norvegicus (Rat) - 12 TMS - Cytoplasm / Multi-pass membrane protein
  PMIDs: 10391916, 16027961, 15980244
  Pfam: PF00324

2.A.3.8.7  y+LAT1 (transports neutral amino acids (i.e., Leu) in symport with Na+, Li+ or H+ in 1:1 stoichiometry; transports basic amino acids (i.e., Lys) by facilitated diffusion without a symported cation). Also transports the neurotoxicant, methylmercury-L-cysteine by molecular mimicry. Causes the Lysinuric protein intolerance condition in humans (Q9UM01) (Broer, 2008).
  Example: y+LAT1 of Rattus norvegicus (Q9QZ66) [Animals]
  Substrates: lithium(1+), sodium(1+), hydron, alpha-amino acid
  Protein: Slc7a7 (Q9R0S5) - Y+L amino acid transporter 1 - Rattus norvegicus (Rat) - 12 TMS - Basolateral cell membrane / Multi-pass membrane protein
  PMIDs: 15489334, 9878049
  Pfam: PF00324

2.A.3.8.8  Aspartate/glutamate Na+-independent transporter, AGT1
  Example: AGT1 of Mus musculus (Q91WN3) [Animals]
  Substrates: glutamate(2-), aspartate(2-)
  Protein: Slc7a13 (Q91WN3) - Solute carrier family 7 member 13 - Mus musculus (Mouse) - 12 TMS - Membrane / Multi-pass membrane protein
  PMIDs: 11943479, 11907033, 16141072, 19468303, 15489334
  Pfam: PF00324

2.A.3.8.9  Heteromeric amino acid transporter #1 (transports most neutral aas with highest rates for Ala and Ser (Km≈100 μM)). They function by obligatory aa:aa exchange (Veljkovic et al., 2004b).
  Example: AAT1 of Caenorhabditis elegans (Q19834) [Animals]
  Substrates: alpha-amino acid
  Protein: aat-1 (Q19834) - AAT-1 - Caenorhabditis elegans - 12 TMS - Cell inner membrane / Multi-pass membrane protein
  PMIDs: 9851916
  Pfam: PF00324

2.A.3.8.10  Aromatic amino acid exchanger, AAT-9 (Veljkovic et al., 2004b)
  Example: AAT-9 of Caenorhabditis elegans (Q9NA91) [Animals]
  Substrates: histidine, phenylalanine, tryptophan, tyrosine
  Protein: aat-9 (Q9NA91) - AAT-9 aka Y53H1C.1a - Caenorhabditis elegans - 13 TMS - Membrane / Multi-pass membrane protein
  PMIDs: 9851916
  Pfam: PF00324

2.A.3.8.11  The aromatic-preferring amino acid transporter (ArpAT or Slc7a15). Functions with rBAT or 4F2hc (8.A.9) and transports preferentially tyr and 3,4-dihydroxyphenylalanine (L-DOPA), but also ala, glu, ser, cys and arg by a Na+-independent mechanism (present in mouse, rat, dog and chicken, but silenced in humans and chimps)(Fernández et al., 2005; Sato et al., 2005). It is expressed in the CNS (Sreedharan et al. 2011).
  Example: ArpAT of Mus musculus (Q50E62) [Animals]
  Substrates: L-dopa, cystine, alanine, arginine, glutamic acid, serine, histidine, phenylalanine, tryptophan, tyrosine
  Protein: Slc7a15 (Q50E62) - Aromatic-preferring amino acid transporter - Mus musculus (Mouse) - 12 TMS - Virion membrane / Single-pass type III membrane protein
  PMIDs: 15757906, 12040188
  Pfam: PF00324

2.A.3.8.12  The Ser/Thr exchange transporter (SteT) (also transports aromatic amino acids with lower efficiency) (Reig et al., 2007). The substrate-bound state of SteT shows increased conformational flexibility and kinetic stability, enabling transport of substrate across the cell membrane (Bippes et al. 2009). TMS8 sculpts the substrate-binding site and undergoes conformational changes during the transport cycle of SteT (Bartoccioni et al., 2010). Mutations allow substrate binding but not translocation. Other mutations stabilize the protein and result in higher production levels (Rodríguez-Banqueri et al. 2016).
  Example: SteT of Bacillus subtilis (O34739) [Bacteria]
  Substrates: L-threonine, serine, histidine, phenylalanine, tryptophan, tyrosine
  Protein: steT (O34739) - Serine/threonine exchanger SteT - Bacillus subtilis (strain 168) - 12 TMS - Cell membrane / Multi-pass membrane protein
  PMIDs: 9384377, 17344220
  Pfam: PF00324

2.A.3.8.13  The Asc-type small neutral D- and L-amino acid:H+ symport transporter-1, Asc-1 (Slc7a10). Also transports amino acid related compounds. Heterodimeric; associates with 4F2hc (TC# 8.A.9.2.1) Most highly expressed in brain and lung, but to a lesser degree in placenta and small intestine. (Fukasawa et al., 2000)
  Example: Asc-1 of Mus musculus (P63115) [Animals]
  Substrates: hydron, D-alpha-amino acid, L-alpha-amino acid, amino acid derivative
  Protein: Slc7a10 (P63115) - Asc-type amino acid transporter 1 - Mus musculus (Mouse) - 12 TMS - Membrane / Multi-pass membrane protein
  PMIDs: 10734121, 15489334, 16141072
  Pfam: PF00324

2.A.3.8.14  The Asc-type small neutral L-amino acid:H+ symport transporter-2 (Asc-2). Does not associate with 4F2hc or rBAT, but probably associates with some comparable heavy chain. Doesn't transport some substrates of Asc-1 such as α-aminoisobutyric acid and β-alanine (Chairoungdua et al., 2001)
  Example: Asc-2 of Mus musculus (Q8VIE6) [Animals]
  Substrates: hydron, L-alpha-amino acid
  Protein: Slc7a12 (Q8VIE6) - Solute carrier family 7 member 12 - Mus musculus (Mouse) - 11 TMS - Membrane / Multi-pass membrane protein
  PMIDs: 11591708, 12040188
  Pfam: PF00324

2.A.3.8.15  The b0,+ amino acid (cystine) transporter associated with the cystinuria-related type II membrane glycoprotein, BAT1 which forms a heterodimer with rBAT (TC# 8.A.9.1.1). Present in the apical membrane of renal proximal tubules (Chairoungdua et al., 1999)
  Example: BAT1 of Rattus norvegicus (P82252) [Animals]
  Substrates: cystine
  Protein: Slc7a9 (P82252) - b(0,+)-type amino acid transporter 1 - Rattus norvegicus (Rat) - 12 TMS - Membrane / Multi-pass membrane protein
  PMIDs: 10506124, 15489334
  Pfam: PF00324

2.A.3.8.16  Low-affinity methionine permease, MUP3
  Example: MUP3 of Saccharomyces cerevisiae [Fungi]
  Substrates: methionine
  Protein: MUP3 (P38734) - Low-affinity methionine permease - Saccharomyces cerevisiae (strain ATCC 204508 / S288c) (Baker's yeast) - 12 TMS - Membrane / Multi-pass membrane protein
  PMIDs: 8091229, 8893857, 16847258

2.A.3.8.17  Putative fructoselysine transporter FrlA (Wiame and Van Schaftingen 2004). Also transports psicoselysine.
  Example: FrlA of Escherichia coli [Bacteria]
  Substrates: fructosyllysine(1+), psicosyllysine
  Protein: frlA (P45539) - Probable fructoselysine/psicoselysine transporter FrlA - Escherichia coli (strain K12) - 12 TMS - Cell inner membrane / Multi-pass membrane protein
  PMIDs: 9278503, 16738553, 12147680

2.A.3.8.18  Cystine/glutamate antiporter (Amino acid transport system xCT; Asc1; CD98hc) (Calcium channel blocker resistance protein CCBR1) (Solute carrier family 7 member 11; SLC7A11). The pathology and development of non-competive diaryl-isoxazole inhibitors have been presented (Newell et al. 2013). In Lama paco (alpaca), the Slc7a11 porter of 503 aas and 12 TMSs probably functions in melanogenesis and coat color regulation (Tian et al. 2015). It interacts with mucin-1 (MUC1-C; P15941) which forms a complex with xCT. It also forms a complex with SLC3A2 heavy chain (CD98hc, 4F2hc or MDU1 (TC# 8.A.9.2.2). Together they maintain glutathione levels and redox balance and influence cancer development (Hasegawa et al. 2016). xCT is the receptor for Kaposi's sarcoma-associated herpesvirus (KSHV, human herpesvirus 8), the causative agent of Kaposi's sarcoma and other lymphoproliferative syndromes often associated with HIV/AIDS (Kaleeba and Berger 2006). Sulfasalazine is an inhibitor of xCT that is known to increase cellular oxidative stress, giving it anti-tumor potential, but it seems to have many side effects (Nagane et al. 2018). xCT is a cancer stem cell-related target and can be used to develop preclinical therapeutic approaches, able to hamper tumor growth and dissemination (Ruiu et al. 2019). Residues involved in substrate binding have been proposed based on in silico approaches (Sharma and Anirudh 2019). The tissue distribution of xCT in chickens has been determined (Choi et al. 2020). xCT supports tumor cell growth through glutathione-based oxidative stress resistance, and mutations can enhance its stability (Oda et al. 2020). Signals of pseudo-starvation unveiled that SLC7A11 is key determinant in the control of Treg (T) cell proliferative potential (Procaccini et al. 2021). xCT antiporter function inhibits HIV-1 infection (Rabinowitz et al. 2021). SLC7A11 providess a gateway of metabolic perturbation and ferroptosis vulnerability in cancer (Lee and Roh 2022). CEBPG (CCAAT Enhancer Binding Protein Gamma) suppresses ferroptosis through transcriptional control of SLC7A11 in ovarian cancer (Zhang et al. 2023). xCT protects cancer cells from oxidative stress and is overexpressed in many cancers. Yan et al. 2023 reported that, whereas moderate overexpression of SLC7A11 is beneficial for cancer cells treated with H2O2, a common oxidative stress inducer, its high overexpression dramatically increases H2O2-induced cell death. Mechanistically, high cystine uptake in cancer cells with high overexpression of SLC7A11 in combination with H2O2 treatment results in toxic buildup of intracellular cystine and other disulfide molecules, NADPH depletion, redox system collapse, and rapid cell death (likely disulfidptosis). Additionally, high overexpression of SLC7A11 promotes tumor growth but suppresses tumor metastasis, likely because metastasizing cancer cells with high expression of SLC7A11 are particularly susceptible to oxidative stress. Our findings reveal that xCT expression level dictates cancer cells' sensitivity to oxidative stress and suggests a context-dependent role for SLC7A11 in tumor biology (Yan et al. 2023). By inhibiting the xCT transporter or AMPA receptors in vivo, brain swelling and peritumoral alterations can be mitigated (Yakubov et al. 2023). Butyrate enhances erastin-induced ferroptosis of osteosarcoma cells by regulating the ATF3/SLC7A11 pathway(Nie et al. 2023). It shows increased activity in ovarian cancer and may be a theraputic target (Fantone et al. 2024; Han et al. 2024). The non-natriuretic-dependent Xc- is composed of two protein subunits, SLC7A11 and SLC3A2, with SLC7A11 being responsible for cystine uptake and glutathione biosynthesis. SLC7A11 is implicated in tumor development through its regulation of redox homeostasis, amino acid metabolism, modulation of immune function, and induction of programmed cell death. Jiang and Sun 2024 summarized the structure and biological functions of SLC7A11. It depends on SLC3A2 (4F2, 4F2HC, CD98, MDU1, NACAE) listed in TCDB under TC# 8.A.9.2.2. Luteolin attenuates CCl4-induced hepatic injury by inhibiting ferroptosis via SLC7A11 (Han et al. 2024). Targeting sirtuiin-3 (SIRT3) sensitizes glioblastoma to ferroptosis by promoting mitophagy and inhibiting SLC7A11 (Li et al. 2024). An inhibitor of SLC7A11 (xCT) has been identified (Yue et al. 2024). It acts as a chaperone that facilitates biogenesis and trafficking of functional transporters heterodimers to the plasma membrane. It forms heterodimers with SLC7 family transporters (SLC7A5, SLC7A6, SLC7A7, SLC7A8, SLC7A10 and SLC7A11), a group of amino-acid antiporters (Rossier et al. 1999). Heterodimers function as amino acids exchangers, the specificity of the substrate depending on the SLC7A subunit. Heterodimers SLC3A2/SLC7A6 or SLC3A2/SLC7A7 mediate the uptake of dibasic amino acids (Bröer et al. 2000. LAPTM4B (see TC# 2.A.74.1.3) counteracts ferroptosis by suppressing the ubiquitin-proteasome degradation of SLC7A11 in non-small cell lung cancer (Yan et al. 2024). STEAP3 (TC# 5.B.6.1.1) affects ovarian cancer progression by regulating ferroptosis through the p53/SLC7A11 pathway (Han et al. 2024). The E3 ligase TRIM7 suppresses the tumorigenesis of gastric cancer by targeting SLC7A11 (Chen et al. 2024). Sevoflurane-induced neurotoxicity occurs through SLC7A11-associated ferroptosis (Hu et al. 2024). Human USP38 (ubiquitin-specific peptidase 38) exacerbates myocardial injury and malignant ventricular arrhythmias after ischemia/reperfusion by promoting ferroptosis through the P53/SLC7A11 pathway (Gong et al. 2025). Dicoumarol sensitizes hepatocellular carcinoma cells to ferroptosis induced by imidazole ketone erastin (IKE) (Yang et al. 2025). Ferroptosis, an iron-dependent form of regulated cell death, is characterized by the lethal accumulation of lipid peroxides on cellular membranes. It not only inhibits tumor growth but also enhances immunotherapy responses and overcomes drug resistance in cancer therapy. The inhibition of the cystine-glutamate antiporter, system Xc-, induces ferroptosis. Imidazole ketone erastin (IKE), an inhibitor of the system Xc- functional subunit solute carrier family 7 member 11 (SLC7A11), is an effective and metabolically stable inducer of ferroptosis (Yang et al. 2025). SLC7A11 is an unconventional H+ transporter in lysosomes (Zhou et al. 2025). Lysosomes maintain an acidic pH of 4.5-5.0, optimal for macromolecular degradation. Whereas proton influx is produced by a V-type H+ ATPase, proton efflux is mediated by a fast H+ leak through TMEM175 channels, as well as an unidentified slow pathway. SLC7A11, the protein target of the ferroptosis-inducing compound erastin, mediates a slow lysosomal H+ leak through downward flux of cystine and glutamate, two H+ equivalents with uniquely large but opposite concentration gradients across lysosomal membranes. This unconventional H+ transport conduit that is integral to lysosomal flux of protonatable metabolites regulates lysosome function, ferroptosis, and Parkinson's disease (PD) pathology (Zhou et al. 2025). SLC7A11 plays a role in arsenite-induced oncogenic phenotypes of human bronchial epithelial cells (Fang et al. 2025). Loss of CD98HC chaparone phosphorylation impairs antiporter trafficking and drives glutamate toxicity in Ataxia telangiectasia (Romero et al. 2025). LncRNA SLC7A11AR promotes lung adenocarcinoma progression by inhibiting ferroptosis via promoting SLC7A11 expression (Zhai et al. 2025). WDFY4 promotes the progression of atherosclerosis by regulating ferroptosis mediated by the LAPTM5/CDC42/mTOR/4EBP1/SLC7A11 pathway (Zhong et al. 2025).
  Example: SLC7A11 (xCT) of Homo sapiens [Animals]
  Substrates: hydron, glutamate(2-), cystine
  Proteins: SLC7A11 (Q9UPY5) - Cystine/glutamate transporter - Homo sapiens (Human) - 12 TMS - Membrane / Multi-pass membrane protein; SLC3A2 (P08195) - Amino acid transporter heavy chain SLC3A2 - Homo sapiens (Human) - 2 TMS - Apical cell membrane / Single-pass type II membrane protein
  Structures: 2DH2, 2DH3, 6JMQ, 6JMR, 6S8V
  OMIM: 158070
  PMIDs: 3476959, 3036867, 3480538, 3265470, 11557028, 16554811, 15489334, 9829974, 9751058, 9878049, 10903140, 11311135, 11389679, 11696247, 11564694, 11742812, 12270127, 12117417, 12225859, 11840567, 14603368, 12716892, 12754519, 15980244, 15769744, 16335952, 17081983, 16496379, 17081065, 18781797, 19065266, 19159218, 19349973, 19690332, 17724034, 21269460, 11213471, 11133847, 15151999, 18691976, 19369195
  Pfam: PF00128

2.A.3.8.19  B(0,+)-type amino acid transporter 1 (B(0,+)AT) (Glycoprotein-associated amino acid transporter b0,+AT1) (Solute carrier family 7 member 9). The cryo-EM structure of the human heteromeric amino acid transporter b(0,+)AT-rBAT complex has been solved (Yan et al. 2020). The two subunits, a heavy chain and a light chain are linked by a disulfide bridge. The light chain forms a heterodimer with rBAT, a heavy chain which mediates the membrane trafficking of b(0,+)AT. The b(0,+)AT-rBAT complex is an obligatory exchanger, which mediates the influx of cystine and cationic amino acids and the efflux of neutral amino acids in the kidney and small intestine. Yan et al. 2020 reported the cryo-EM structure of the human b(0,+)AT-rBAT complex alone and in complex with an arginine substrate at resolutions of 2.7 and 2.3 Å, respectively. The overall structure is a dimer of heterodimers. Arg is bound to the substrate binding site in an occluded pocket. The cryoEM structure reveals a heterotetrameric protein assembly composed of two heavy and two light chain subunits, respectively. The interaction between the two units is mediated by dimerization of the heavy chain subunits and does not include participation of the light chain subunits (Wu et al. 2020). The b((0,+))AT1 transporter adopts a LeuT fold and is in an inward-facing conformation. An amino-acid-binding pocket is formed by transmembrane helices 1, 6, and 10 and is conserved among SLC7 transporters. L-arginine and its (patho-)physiologically active derivatives, L-homoarginine and asymmetric dimethylarginine (ADMA), show differences in their renal clearance (Banjarnahor et al. 2024). The human heteromeric transporter b0,+AT-rBAT (encoded by the SLC7A9 and SLC3A1 genes) is a potential candidate because it is localized in the luminal membrane of human proximal tubule cells and is capable of mediating the cellular uptake of amino acids, including L-arginine. Double-transfected Madin-Darby canine kidney (MDCK) cells stably expressing human b0,+AT-rBAT exhibited uptake of L-arginine and L-homoarginine, with apparent Km values of 512.6 and 197.0 μM, respectively. ADMA uptake was not saturated up to 4000 μM, with a transport rate > 5 nmol × mg protein-1 × min-1. With an IC50 value of 115.8 μM, L-arginine inhibited L-homoarginine uptake. Conversely, L-arginine only exhibited a partial inhibitory effect on ADMA uptake (Banjarnahor et al. 2024). SLC7A9 is a potential biomarker for lymph node metastasis of esophageal squamous cell carcinoma (Baba et al. 2022).
  Example: SLC7A9 of Homo sapiens [Animals]
  Substrates: L-homoarginine, alpha-amino acid, arginine, dimethylarginine
  Protein: SLC7A9 (P82251) - b(0,+)-type amino acid transporter 1 - Homo sapiens (Human) - 12 TMS - Membrane / Multi-pass membrane protein
  Structures: 6LI9, 6LID
  PMIDs: 10471498, 10588648, 11318953, 12371955, 14702039, 15489334, 11157794, 12234283, 12820697

2.A.3.8.20  Large neutral amino acids transporter small subunit 2 (L-type amino acid transporter 2) (hLAT2) (Solute carrier family 7 member 8). Certain detergents stabilize and allow purification of the 4F2hc-LAT2 complex, allowing the measurement of substrate binding. In addition, an improved 3D map could be obtained (Meury et al. 2014). Transports many amino acids including thyroid hormones 3',3-T2 and T3 (Hinz et al. 2015; Kinne et al. 2015). LAT2 associates with SLC3A2 to form a functional heterodimeric complex that translocates small and large neutral amino acids with broad specificity and a stoichiometry of 1:1. The system functions as amino acid antiporter mediating the influx of extracellular essential amino acids mainly in exchange with the efflux of highly concentrated intracellular amino acids (Rodriguez et al. 2021). Involved in the uptake of methylmercury (MeHg) when administered as the L-cysteine or D,L-homocysteine complexes, and hence plays a role in metal ion homeostasis and toxicity (Simmons-Willis et al. 2002).Ii is involved in the cellular activity of small molecular weight nitrosothiols, via the stereoselective transport of L-nitrosocysteine (L-CNSO) across the transmembrane (Li and Whorton 2005). It also imports the thyroid hormone diiodothyronine (T2) and to a smaller extent triiodothyronine (T3) but not rT 3 or thyroxine (T4). Mediates the uptake of L-DOPA
  Example: SLC7A8 of Homo sapiens [Animals]
  Substrates: 3,3',5-triiodo-L-thyronine, L-dopa, cystine, methionine, L-threonine, L-isoleucine, glycine, alanine, asparagine, glutamine, proline, serine, leucine, valine, phenylalanine, tryptophan, tyrosine, ditritium, methylmercury(.)
  Protein: SLC7A8 (Q9UHI5) - Large neutral amino acids transporter small subunit 2 - Homo sapiens (Human) - 12 TMS - Cytoplasm
  PMIDs: 10391915, 10574970, 10080183, 15918515, 14702039, 15489334, 11311135, 12117417, 12716892, 15081149, 16027961, 15769744

2.A.3.8.21  Asc-type amino acid transporter 1 (Asc-1) (Solute carrier family 7 member 10)
  Example: SLC7A10 of Homo sapiens [Animals]
  Substrates: alpha-amino acid
  Protein: SLC7A10 (Q9NS82) - Asc-type amino acid transporter 1 - Homo sapiens (Human) - 12 TMS - Membrane / Multi-pass membrane protein
  PMIDs: 10863037, 11509015, 14702039, 15489334